EC 3.6.5.3: protein-synthesizing GTPase (BRENDA) (part 5 of 6)
Reaction: GTP + H2O = GDP + phosphate

Warias, M.; Grubmueller, H.; Bock, L.V. tRNA dissociation from EF-Tu after GTP hydrolysis primary steps and antibiotic inhibition (2019), Biophys. J., 117, 1-11 .
Organisms: Escherichia coli, Thermus aquaticus
Protein: tufA (P0CE47) [Escherichia coli]; tuf (Q01698) [Thermus aquaticus]
Natural substrates and products: GTP + H2O -> GDP + phosphate [Thermus aquaticus, Escherichia coli]
Substrates and products: GTP + H2O -> GDP + phosphate (after GTP hydrolysis and phosphate release, the loss of interactions between the nucleotide and the switch 1 loop of EF-Tu allows domain D1 of EF-Tu to rotate relative to domains D2 and D3 and leads to an increased flexibility of the switch 1 loop. This rotation induces a closing of the D1-D3 interface and an opening of the D1-D2 interface. The opening of the D1-D2 interface, which binds the CCA tail of the tRNA, weakens the crucial EF-Tu-tRNA interactions, which lowers tRNA binding affinity, representing the first step of tRNA release) [Thermus aquaticus, Escherichia coli]; upon GTP hydrolysis, phosphate release results in a loss of the switch 1 loop anchoring to the rest of D1, which frees D1 to rotate around the switch 2 helix. This rotation closes the D1-D3 interface and opens the D2-D3 interface, possibly decreasing the interaction of EF-Tu with the amino acid and the CCA tail of the tRNA and, therefore, the affinity of the tRNA to EF-Tu [Thermus aquaticus, Escherichia coli]
Metals and ions: Mg2+ (required) [Thermus aquaticus, Escherichia coli]
Inhibitors (-): kirromycin (KIR, an antibiotic that directly binds to the interface of EF-Tu domains D1 and D3 and prevents dissociation of EF-Tu from the ribosome and from the amino acid-tRNA after GTP hydrolysis. Kirromycin binds within the D1-D3 interface, sterically blocking its closure, but does not prevent hydrolysis. With KIR bound, the overall conformation of EF-Tu remains close to the GTP-bound conformation after hydrolysis, both on and off the ribosome) [Escherichia coli, Thermus aquaticus]
Function: EF-Tu in the GTPase-activated conformation, three-dimensional structure. The gamma-phosphate of GTP interacts with EF-Tu via the P-loop (V20, D21), the switch 1 loop (T61), and the switch 2 loop (G83). The switch 1 loop in turn is involved in the binding of EF-Tu to the tRNA (nucleotides 1-3 and 73-75). The conformational changes of the ribosome-EF-Tu complex and the effect of GTP hydrolysis as well as of KIR are modeled by all-atom explicit-solvent molecular dynamics simulations with GTP and with GDP and KIR as well as with GDP in the absence of KIR [Thermus aquaticus, Escherichia coli]; physiological function (elongation factor Tu (EF-Tu) is a central part of the bacterial translation machinery. During each round of translation elongation, EF-Tu delivers an aminoacyl-tRNA (aatRNA) to the ribosome in a ternary complex with GTP. The successful decoding of the messenger RNA codon by the aa-tRNA leads to a closing of the small ribosomal subunit (30S), which in turn docks EF-Tu at the sarcin-ricin loop of the large subunit (50S) in the GTPase-activated (GA) state. The transition of EF-Tu into a reorganized catalytic configuration in the GTPase-activated state catalyzes GTP hydrolysis to GDP, followed by the release of inorganic phosphate (Pi) and a conformational change of EF-Tu) [Thermus aquaticus, Escherichia coli]
Names used: EF-Tu [Thermus aquaticus, Escherichia coli]

Lin, J.; Gagnon, M.G.; Bulkley, D.; Steitz, T.A. Conformational changes of elongation factor G on the ribosome during tRNA translocation (2015), Cell, 160, 219-227 .
Organisms: Thermus thermophilus
Protein: fusA (P13551)
Natural substrates and products: GTP + H2O -> GDP + phosphate
Metals and ions: Mg2+ (required)
Function: EF-G binds with GTP or GDP on the PRE ribosome. But only in the presence of the GDP nucleotide, and not GTP, does EF-G crystalize with the non-rotated ribosome under the experimental conditions; physiological function (EF-G-mediated tRNA translocation, mechanism, overview)
Localisation: ribosome
pH optimum: 7.5 (assay at)
Crystal structure: purified ribosomal protein L9-elongation factor G fusion protein in complex with GDP, the EF-G-GTP complex is bound on a pre-translocation ribosome (PRE ribosome) that is deficient in tRNA translocation upon EF-G binding, sitting drop vapour diffusion method, mixing of 0.1 mM protein in 10 mM Tris-HCl, pH 7.5, 200 mM KCl, 10 mM Mg(CH3COO)2, and 1 mM 2-mercaptoethanol, with X-ray diffraction structure determination and analysis at 2.0 A resolution. Only in the presence of the GDP nucleotide, and not GTP, does EF-G crystalize with the non-rotated ribosome under the experimental conditions
Cloning: gene fusA, recombinant expression of the N-terminal domain (74 residues) of Thermus thermophilus ribosomal protein L9 fused to the N-terminus of EF-G connecting residues 1-74 of ribosomal protein L9 and residues 8-691 of EF-G in Escherichia coli strain BL21(DE3) Star
Purification: recombinant enzyme from Escherichia coli strain BL21(DE3) Star by hydrophobic interaction, anion exchange chromatography, gel filtration
Names used: EF-G; elongation factor G; fusA; GTPase

Nagano, T.; Yutthanasirikul, R.; Hihara, Y.; Hisabori, T.; Kanamori, T.; Takeuchi, N.; Ueda, T.; Nishiyama, Y. Oxidation of translation factor EF-G transiently retards the translational elongation cycle in Escherichia coli (2015), J. Biochem., 158, 165-172 .
Organisms: Escherichia coli
Protein: fusA (P0A6M8)
Natural substrates and products: GTP + H2O -> GDP + phosphate
Metals and ions: Mg2+ (required)
Inhibitors (-): Fusidic acid (a specific inhibitor of the GTPase activity of EF-G, almost complete inhibition); H2O2 (oxidation of EF-G inhibits the function of EF-G on the ribosome. With hydrogen peroxide, neither the insertion of EF-G into the ribosome nor single-cycle translocation activity in vitro is affected, while the GTPase activity and the dissociation of EF-G from the ribosome are suppressed when EF-G is oxidized. The synthesis of longer peptides is suppressed to a greater extent than that of a shorter peptide when EF-G is oxidized)
Function: malfunction (EF-G is inactivated upon formation of an intramolecular disulfide bond by Cys114 and Cys266. The enzyme is reactivated by thioredoxin, and replacement of Cys114 by serine allows H2O2-treated EF-G to support translation at the same rate as DTT-treated EF-G. Oxidation of EF-G inhibits the function of EF-G on the ribosome. The GTPase activity and the dissociation of EF-G from the ribosome are suppressed when EF-G is oxidized. With hydrogen peroxide, neither the insertion of EF-G into the ribosome nor single-cycle translocation activity in vitro is affected, while the GTPase activity and the dissociation of EF-G from the ribosome are suppressed when EF-G is oxidized. The synthesis of longer peptides is suppressed to a greater extent than that of a shorter peptide when EF-G is oxidized. The formation of the disulphide bond in EF-G might interfere with the hydrolysis of GTP that is coupled with dissociation of EF-G from the ribosome and might thereby retard the turnover of EF-G within the translational machinery); physiological function (elongation factor G (EF-G) is a key protein in translational elongation. It interacts with 70S ribosomes)
pH optimum: 7.5 (assay at)
Temperature optimum: 37 °C (assay at)
Cloning: in vitro translation of the enzyme using the PURE reconstituted translation system derived from Escherichia coli
Names used: EF-G; elongation factor G

Kumar, V.; Ero, R.; Ahmed, T.; Goh, K.J.; Zhan, Y.; Bhushan, S.; Gao, Y.G. Structure of the GTP form of elongation factor 4 (EF4) bound to the ribosome (2016), J. Biol. Chem., 291, 12943-12950 .
Organisms: Thermus thermophilus
Protein: lepA (Q5SKA7)
Natural substrates and products: GTP + H2O -> GDP + phosphate
Substrates and products: the G-nucleotide binding pocket includes five G motifs (G1-G5) that are conserved in trGTPase factors. In the ribosome-bound EF4, the G1 motif (residues 18-24) establishes extensive contacts with the triphosphate moiety and ribose sugar of GDPCP. EF4 GTPase activation upon ribosome binding
Metals and ions: Mg2+ (required)
Activators (+): EF4 GTPase activation upon ribosome binding
Function: structure of the GTP form of elongation factor 4 (EF4) bound to ribosome 50S and 30S subunits with tRNA in the P and E sites, single-particle cryo-electron microscopy and modeling, overview. The superposition of this structure with that of the crystal structure of EF4-GDP bound to the ribosome by aligning on the 23S rRNA clearly shows the different orientations of EF4 in the ribosome. A conformational change of EF4 occurs upon ribosome binding and GTP hydrolysis, the unique domains (domain IV in EF-G and CTD in EF4) are positioned in completely different orientations relative to the shared domains, structure comparison with elongation factor G (EF-G)
Localisation: ribosome
Cloning: gene lepA, recombinant expression of N-terminally His6-tagged enzyme EF4 in Escherichia coli strain BL21(DE3) Rosetta T1R
Purification: recombinant N-terminally His6-tagged enzyme EF4 from Escherichia coli strain BL21(DE3) Rosetta T1R by nickel affinity chromatography, cleavage of the His-tag, followed by gel filtration and anion exchange chromatography
Names used: EF4; elongation factor 4; LepA

Susorov, D.; Zakharov, N.; Shuvalova, E.; Ivanov, A.; Egorova, T.; Shuvalov, A.; Shatsky, I.N.; Alkalaeva, E. Eukaryotic translation elongation factor 2 (eEF2) catalyzes reverse translocation of the eukaryotic ribosome (2018), J. Biol. Chem., 293, 5220-5229 .
Organisms: Homo sapiens
Protein: EEF2 (P13639)
Natural substrates and products: GTP + H2O -> GDP + phosphate
Substrates and products: elongation factor eEF2 catalyzes ribosomal reverse translocation at one mRNA triplet. This process requires a cognate tRNA in the ribosomal E-site and cannot occur spontaneously without eEF2. The efficiency of this reaction depends on the concentrations of eEF2 and cognate tRNAs and increases in the presence of nonhydrolyzable GTP analogues. Deacylated tRNAHis, cognate to the E-site codon, to the POST ribosomal complexes along with eEF2-GTP, causes a shift of the main toeprint peak by 3 nt toward the 5' end of the mRNA. POST ribosomes relocate backwards by three nucleotides in the presence of cognate deacylated tRNA and eEF2. Reverse translocation required up to a 20fold excess of eEF2 over the ribosomal complexes, whereas direct translocation is effective at a 2:1 ratio. Model of eEF2-catalyzed reverse translocation, overview
Metals and ions: Mg2+ (required); high concentrations of Mg2+ and spermidine doe not induce spontaneous reverse translocation, as has been reported
Activators (+): GMP-PCP (non-hydrolyzable or slowly hydrolyzable GTP analogues such as GMP-PCP and GMP-PNP, able to stall elongation factor on the ribosome, increase the efficiency of the reverse translocation reaction); GMP-PNP (non-hydrolyzable or slowly hydrolyzable GTP analogues such as GMP-PCP and GMP-PNP, able to stall elongation factor on the ribosome, increase the efficiency of the reverse translocation reaction); presence of nonhydrolyzable GTP analogues increases the reverse translocation at mRNA activity of eukaryotic elongation factor eEF2. Reverse translocation requires an excessive concentration of cognate deacylated tRNA
Inhibitors (-): cycloheximide (added to the POST complexes in the presence of eEF2 and deacylated tRNAHis, it blocks the -3 nt shift that supports the reverse translocation model); hygromycin B (the antibiotic effectively inhibits translocation of mRNA and tRNAs on the ribosome in both bacteria and eukaryotes. Hygromycin B blocks the toeprint shift induced by eEF2 and deacylated tRNA); ADP-ribosylation of eEF2 domain IV blocks reverse translocation activity of eEF2. ADP-ribosylation may directly interrupt the ability of eEF2 to stabilize the intermediate conformation of the tRNA ends during their movement through the SSU in the course of translocation
Function: malfunction (mutations of the conservative histidine H715 residue located at the tip of domain IV decreases the rate of mRNA translocation. ADP-ribosylation of eEF2 domain IV blocks reverse translocation activity of eEF2. ADP-ribosylation may directly interrupt the ability of eEF2 to stabilize the intermediate conformation of the tRNA ends during their movement through the SSU in the course of translocation); physiological function (the eukaryotic elongation factor eEF2 catalyzes ribosomal reverse translocation at one mRNA triplet. This process requires a cognate tRNA in the ribosomal E-site and cannot occur spontaneously without eEF2. The efficiency of this reaction depends on the concentrations of eEF2 and cognate tRNAs and increases in the presence of nonhydrolyzable GTP analogues. Crucial role of interactions of domain IV of eEF2 with the ribosome for the catalysis of the reverse translocation reaction. eEF2 is able to induce ribosomal translocation in forward and backward directions, highlighting the universal mechanism of tRNA-mRNA movements within the ribosome. During forward translocation, eEF2 binds to the PRE complex, capable of undergoing spontaneous conformational changes, including an intersubunit rotation of the ribosomal subunits. During reverse translocation, eEF2 binds to the POST complex, which has a conformation of unrotated ribosomal subunits because no tRNAs with hybrid acceptor ends are present therein. Reverse translocation requires an excessive concentration of cognate deacylated tRNA)
Localisation: ribosome
Temperature optimum: 37 °C (assay at)
Cloning: eEF2 in vitro translation by rabbit reticulocyte lysate
Names used: eEF2; eukaryotic elongation factor 2; GTPase; translation elongation factor 2

Dubiez, E.; Aleksandrov, A.; Lazennec-Schurdevin, C.; Mechulam, Y.; Schmitt, E. Identification of a second GTP-bound magnesium ion in archaeal initiation factor 2 (2015), Nucleic Acids Res., 43, 2946-2957 .
Organisms: Saccharolobus solfataricus, Saccharolobus solfataricus ATCC 35092, Saccharolobus solfataricus DSM 1617, Saccharolobus solfataricus JCM 11322, Saccharolobus solfataricus P2
Protein: eif2g (Q980A5) (i.e. Sulfolobus solfataricus) [Saccharolobus solfataricus, Saccharolobus solfataricus ATCC 35092, Saccharolobus solfataricus DSM 1617, Saccharolobus solfataricus JCM 11322, Saccharolobus solfataricus P2]
Natural substrates and products: GTP + H2O -> GDP + phosphate (GTP hydrolysis by subunit aIF2gamma) [Saccharolobus solfataricus, Saccharolobus solfataricus P2, Saccharolobus solfataricus JCM 11322, Saccharolobus solfataricus ATCC 35092, Saccharolobus solfataricus DSM 1617]
Substrates and products: GTP + H2O -> GDP + phosphate (aIF2 significantly hydrolyses GTP in vitro, GTP hydrolysis by aIF2 or by its isolated gamma subunit. Assay with aIF2-Met-tRNAfMet enzyme complex and GTP) [Saccharolobus solfataricus, Saccharolobus solfataricus P2, Saccharolobus solfataricus JCM 11322, Saccharolobus solfataricus ATCC 35092, Saccharolobus solfataricus DSM 1617]
Metals and ions: Mg2+ (required) [Saccharolobus solfataricus]
KM: GTP hydrolysis kinetics of wild-type and mutant enzyme subunits [Saccharolobus solfataricus]
Function: in its GTP-bound form, aIF2 specifically binds Met-tRNAi Met and brings it to the initiation complex. The enzyme is active in its GTP-bound form, the GDP-bound form loses affinity for Met-tRNAi Met and eventually dissociates from the initiation complex. With EF1A, productive binding of tRNA is GTP-dependent and related to the ON conformations of two regions of the G domain called switch 1 and switch 2. Structure of the ternary initiation complex aIF2-GDPNP-Met-tRNA, molecular dynamics simulations, overview. Analysis of the nucleotide-binding pocket of Ss-aIF2gamma. QM/MM free energy simulations of the catalytic reaction [Saccharolobus solfataricus]; physiological function (archaeal translation initiation processes, like eukaryotic, involve a heterotrimeric GTPase aIF2 (eIF2) crucial for accuracy of start codon selection. Enzyme aIF2 is peculiar in that it functions on the small ribosomal subunit, whereas other translational GTPases bind the same region of the assembled ribosome in all species and likely use the sarcin-ricin loop in the large subunit for activation of GTP hydrolysis) [Saccharolobus solfataricus]
Localisation: ribosome [Saccharolobus solfataricus]
Variants: D19A (site-directed mutagenesis, the mutation does not strongly modify the GDP binding properties of the two mutant enzyme, but reduces the GTP hydrolysis rate) [Saccharolobus solfataricus]; D19A/H97A (site-directed mutagenesis, almost inactive mutant) [Saccharolobus solfataricus]; H97A (site-directed mutagenesis, the mutation does not strongly modify the GDP binding properties of the two mutant enzyme, but reduces the GTP hydrolysis rate) [Saccharolobus solfataricus]; mutant gamma subunit structure determination and analysis, and comparison to the wild-type gamma subunit structure, GTP binding structures, overview [Saccharolobus solfataricus]
Subunits: heterotrimer (aIF2 is composed of three subunits, alpha, bbeta, and gamma. The gamma subunit forms the core of the heterotrimer and contains the GTP-binding pocket. alpha and beta are bound to subunit gamma but do not interact together. The gamma subunit closely resembles elongation factor EF1A) [Saccharolobus solfataricus]
pH optimum: 7.5 (assay at) [Saccharolobus solfataricus]
Temperature optimum: 65 °C (assay at) [Saccharolobus solfataricus]
Crystal structure: wild-type and mutant enzyme subunit gamma in complex with GTP, GDP, or GDP analogues, with Mg2+, X-ray diffraction structure determination and analysis at 1.3-1.94 A resolution [Saccharolobus solfataricus]
Names used: aIF2 [Saccharolobus solfataricus]; aIF2-gamma [Saccharolobus solfataricus]; aIF2gamma [Saccharolobus solfataricus]; IF2 [Saccharolobus solfataricus]; initiation factor 2 [Saccharolobus solfataricus]; Ss-aIF2 [Saccharolobus solfataricus]

Bogorad, A.M.; Lin, K.Y.; Marintchev, A. Novel mechanisms of eIF2B action and regulation by eIF2alpha phosphorylation (2017), Nucleic Acids Res., 45, 11962-11979 .
Organisms: Homo sapiens
Protein: EIF2S1 (P05198) (AND P20042 AND P41091 eIF2 subunits alpha, beta, and gamma)
Natural substrates and products: GTP + H2O -> GDP + phosphate
Substrates and products: GTP + H2O -> GDP + phosphate; substrate eIF2, phosphorylation of the eIF2alpha subunit in response to various cellular stresses converts substrate eIF2 into a competitive inhibitor of eIF2B, which triggers the integrated stress response (ISR); products: (not stated)
Metals and ions: Mg2+ required
Inhibitors (-): phosphorylated eIF2 IF2alpha is phosphorylated at Ser51 by four kinases in what is collectively known as the integrated stress response (ISR). Phosphorylation of the eIF2alpha subunit in response to various cellular stresses converts eIF2-GDP into a competitive inhibitor of eIF2B, which triggers the integrated stress response (ISR)
Function: metabolism IF2alpha is phosphorylated at Ser51 by four kinases in what is collectively known as the integrated stress response (ISR); modeling of the closed conformation of eIF2alpha, the model is generated from the structure of human eIF2alpha (PDB ID 1Q8K), based on the intramolecular contact interface mapped using CSPs from the NMR deletion analysis, comparing spectra of full-length eIF2alpha with those of its individual domains, eIF2alpha-NTD and -CTD, docking analysis and comparisons with the structure of Schizosaccharomyces pombe, intramolecular interaction in eIF2alpha. Further structure modeling of eIF2alpha binding in the eIF2Breg regulatory subcomplex pocket, eIF2B complex with eIF2-GTP-Met-tRNAi ternary complex, eIF2B complex with eIF2 in an extended conformation, and eIF2B complex with eIF2 in closed conformation. eIF2alpha-NTD interactions with the eIF2Breg pocket play a role in catalysis, and not just in eIF2B inhibition by phosphorylated eIF2-GDP (eIF2(alpha-P)-GDP). The primary mechanism responsible for the increased affinity of eIF2B for eIF2(alpha-P)-GDP over unphosphorylated eIF2-GDP is the direct effect of phosphorylation on the affinity of the eIF2x02 phosphorylation loop (P-loop) for a corresponding surface on eIF2B. eIF2Balpha and eIF2Bbeta bind to adjacent surfaces on eIF2-N-terminal domain (NTD), and eIF2Balpha, eIF2Bbeta, and eIF2Breg show no significant preference for phosphomimetic over wild-type eIF2alpha-NTD, binding analysis, overview; physiological function eukaryotic translation initiation factor 2 (eIF2) is a heterotrimeric GTPase (cf. EC 3.6.5.1), which plays a critical role in protein synthesis regulation. eIF2-GTP binds MettRNAi to form the eIF2-GTP-Met-tRNAi ternary complex (TC), which is recruited to the 40S ribosomal subunit. Following GTP hydrolysis, eIF2-GDP is recycled back to TC by its guanine nucleotide exchange factor (GEF), eIF2B (i.e. eIF-2B GDP-GTP exchange factor). Mechanisms of eIF2B action and its regulation by phosphorylation of the substrate eIF2, overview. eIF2 consists of alpha, beta, and gamma subunits, with eIF2gamma being the actual GTPase, and eIF2alpha and beta serving accessory functions. eIF2B is inhibited by phosphorylated eIF2, eIF2(alpha-P)-GDP. Modeling of the structural and thermodynamic basis of the eIF2B/eIF2 and eIF2B/eIF2(alpha-P) interactions and the mechanism of catalysis, and modelling of the structural mechanism of IF2B inhibition by eIF2(alpha-P)-GDP, detailed overview
Post-translational modification: phosphoprotein IF2alpha is phosphorylated at Ser51 by four kinases in what is collectively known as the integrated stress response (ISR). Phosphorylation of Ser51 disrupts an intramolecular interaction between eIF2alpha-NTD and -CTD. This disruption exposes an eIF2B-binding surface on eIF2alpha-NTD that is otherwise obstructed by eIF2alpha-CTD. The intramolecular binding interface in eIF2alpha overlaps with the eIF2alpha binding surfaces for eIF2Bbeta, and possibly also eIF2Bdelta, in support of the hypothesis for an indirect effect of eIF2alpha phosphorylation on eIF2B-eIF2 binding. Phosphorylation destabilizes the eIF2alpha intramolecular interaction
Cloning: gene EIF2B1, recombinant expression of C-terminally His6-tagged eIF2B subunit alpha in Escherichia coli strain Rosetta2(DE3)
Names used: eIF2

Brandi, A.; Piersimoni, L.; Feto, N.A.; Spurio, R.; Alix, J.H.; Schmidt, F.; Gualerzi, C.O. Translation initiation factor IF2 contributes to ribosome assembly and maturation during cold adaptation (2019), Nucleic Acids Res., 47, 4652-4662 .
Organisms: Escherichia coli
Protein: infB (P0A705)
Natural substrates and products: GTP + H2O -> GDP + phosphate
Substrates and products: IF2 has protein chaperone activity. It catalyzes the refolding of heat-denatured GFP upon incubation for 8 min at 25°C at chaperone/GFP stoichiometric ratios of 1:1 carried out in buffer containing 1 mM GTP and 1 mM ATP. IF2alpha displays the highest chaperone activity in the presence of GTP, and its activity is substantially reduced, albeit not completely abolished, in the presence of GDP, or of the non-hydrolysable analogue GDPCP or in the absence of guanine nucleotides
Metals and ions: Mg2+ (required)
Function: malfunction (two cold-sensitive IF2 mutations cause the accumulation of immature ribosomal particles); metabolism (IF1 and IF3 increase plays a role in translation regulation at low temperature (cold-shock-induced translational bias) while the increase in IF2 made after cold stress is associated with immature ribosomal subunits together with at least another nine proteins involved in assembly and/or maturation of ribosomal subunits. IF2 is endowed with GTPase-associated chaperone activity that promotes refolding of denatured GFP); physiological function (translation initiation factor IF2 contributes to ribosome assembly and maturation during cold adaptation. IF2 is endowed with GTPase-associated chaperone activity that promotes refolding of denatured GFP. IF2 is another GTPase protein that participates in ribosome assembly/maturation, especially at low temperatures, the GTPase activity takes part in the assembly and maturation of the ribosomal subunits. The functional role of IF2 cannot be regarded as being restricted to its well documented functions in translation initiation of bacterial mRNA. IF2 has protein chaperone activity. For assembly and maturation of the ribosomal subunits, the cell requires an increased number of IF2 molecules, it is essential during the cold acclimation phase which follows cold stress when this process becomes particularly critical)
Expression: up-regulated (cold stress in Escherichia coli induces de novo synthesis of translation initiation factors IF1, IF2 and IF3 while ribosome synthesis and assembly slow down)
Localisation: ribosome
Variants: E571K (the IF2alpha mutant has a completely inactivated GTPase activity); construction of a IF2alphaDELTA GTPase mutant with abolished GTPase activity
pH optimum: 7.5 (assay at)
Temperature optimum: 17 °C (chaperone activity assay at); 25 °C (GTPase assay at)
Cloning: gene inB, recombinant expression in Escherichia coli strain BL21infB::kanR, that has an inactivated endogenous infB gene
Names used: IF2; IF2alpha; infB; translation initiation factor

Li, H.; Yao, X.Q.; Grant, B.J. Comparative structural dynamic analysis of GTPases (2018), PLoS Comput. Biol., 14, e1006364 .
Organisms: Thermus aquaticus
Protein: tuf (Q01698)
Natural substrates and products: GTP + H2O -> GDP + phosphate
Metals and ions: Mg2+ (required)
Function: evolution (there are three major GTPase superfamilies: small Ras-like GTPase, heterotrimeric G protein alphasubunit (Galpha) and protein-synthesizing GTPase. Underlying this functional difference are the low sequence identity (below 20%) and overall different molecular shapes among these three types of GTPases. In particular, whereas small G protein consists of a single canonical Ras-like catalytic domain (RasD), Galpha has an extra alpha-helical domain (HD) inserted and elongation factor EF-Tu has two extra beta-barrel domains (D2 and D3) subsequent to the C-terminus. In addition, Galpha can form a complex with Gbetagamma and undergoes a cycle of altered oligomeric states during function. In contrast to the functional and structural diversity, GTPases display significant conservation in the core structure of the catalytic domain. Small GTPase, Galpha, and EF-Tu contain a RasD consisting of six beta strands (beta1-beta6) and five alpha helices (alpha1-alpha5) flanking on both sides of the beta sheet. Three highly conserved loops named P-loop (PL), switch I (SI), and switch II (SII) constitute the primary sites coordinating the nucleotide phosphates. This structural similarity suggests that at a fundamental level small GTPase, Galpha, and EF-Tu may utilize the same mode of structural dynamics for their allosteric regulation, which is likely inherited from their common evolutionary ancestor. Structural comparison of Ras, Galphat and EF-Tu reveals common canonical Ras-like domain, nucleotide-associated conformational dynamics, molecular dynamics simulations, overview. Identification of EF-Tu specific key residues. But the enzymes show distinct nucleotide-associated flexibility and cross-correlation near functional regions, molecular dynamics simulations); malfunction (mutations of EF-Tu specific key residues significantly disrupt the couplings in EF-Tu); physiological function (the protein-synthesizing GTPases participate in initiation, elongation and termination of mRNA translation)
Variants: point mutations of the common key residues that are potentially important for mediating the inter-lobe communications can substantially disrupt the couplings around the nucleotide binding regions in EF-Tu
Subunits: the enzyme contains a Ras-like domain, structure analysis and comparison, nucleotide-associated conformational dynamics, overview. Several common key residues are potentially important for mediating the inter-lobe communications
Names used: EF-Tu; elongation factor thermo unstable

Kumar, V.; Chen, Y.; Ero, R.; Ahmed, T.; Tan, J.; Li, Z.; Wong, A.S.; Bhushan, S.; Gao, Y.G. Structure of BipA in GTP form bound to the ratcheted ribosome (2015), Proc. Natl. Acad. Sci. USA, 112, 10944-10949 .
Organisms: Escherichia coli
Protein: bipA (P0DTT0)
Natural substrates and products: GTP + H2O -> GDP + phosphate
Substrates and products: apo-form, and GDP- and nonhydrolysable GTP analogue guanosine-3',5'-bisdiphosphate (ppGpp)-bound BipA, structure analysis, overview
Metals and ions: Mg2+ (required)
Function: evolution (BPI-inducible protein A (BipA) is a member of the family of ribosomedependent translational GTPase (trGTPase) factors along with elongation factors G and 4 (EF-G and EF4). Comparison of domain arrangement and overall structure of EF-G, EF4, and BipA, overview); analysis of the cryo-electron microscopy structure of BipA bound to the ribosome in its active GTP form at 4.7 A resolution, the unique structural attributes of BipA interactions with the ribosome and A-site tRNA function in regulating translation, translational factor recruitment and GTPase activation mechanisms by the ribosome, overview; physiological function (BPI-inducible protein A (BipA) is a GTPase involved in bacterial stress response. BipA is working as a ribosome-dependent translational GTPase factor and interacts with the A-site tRNA)
Localisation: ribosome (determination of the structure of BipA in GTP form bound to the ratcheted ribosome, modeling, detailed overview. Positioning of the C-terminal domain of BipA in ribosomal A site)
Subunits: the C-terminal domain of BipA has a unique fold
Crystal structure: apo-form, and GDP- and guanosine-3',5'-bisdiphosphate (ppGpp)-bound BipA, X-ray diffraction structure determination and analysis
Names used: 50S ribosomal subunit assembly factor (UniProt); BipA; BPI-inducible protein A

Gibbs, M.R.; Moon, K.M.; Chen, M.; Balakrishnan, R.; Foster, L.J.; Fredrick, K. Conserved GTPase LepA (elongation factor 4) functions in biogenesis of the 30S subunit of the 70S ribosome (2017), Proc. Natl. Acad. Sci. USA, 114, 980-985 .
Organisms: Escherichia coli
Protein: lepA (P60785)
Natural substrates and products: GTP + H2O -> GDP + phosphate
Metals and ions: Mg2+ (required)
Activators (+): the GTPase activity of LepA, like that of other translational GTPases, is stimulated by interactions with both subunits of the ribosome
Function: evolution (the translational GTPase LepA is a highly conserved bacterial protein); malfunction (in cells lacking LepA, immature 30S particles accumulate. Four proteins are specifically underrepresented in these particles (S3, S10, S14, and S21) all of which bind late in the assembly process and contribute to the folding of the 3' domain of 16S rRNA. Processing of 16S rRNA is also delayed in the mutant strain, as indicated by increased levels of precursor 17S rRNA in assembly intermediates. Mutation DELTAlepA confers a synthetic growth phenotype in absence of RsgA, another GTPase, well known to act in 30S subunit assembly. Analysis of the DELTArsgA strain reveals accumulation of intermediates that resemble those seen in the absence of LepA. The growth defect is rescued by plasmid pRSGA, which contains the rsgA gene and its native promoter region); metabolism (RsgA and LepA play partially redundant roles to ensure efficient 30S assembly); physiological function (LepA functions in ribosome biogenesis, analysis of the role of LepA in ribosome assembly, overview. LepA functions in biogenesis of the 30S subunit of the ribosome, rather than in translation elongation. The GTPase activity of LepA is stimulated by interactions with both subunits of the ribosome, implying that LepA acts at a late stage of assembly, in the context of the 70S ribosome)
Variants: the DELTAlepA mutation is introduced via Hfr-mediated conjugation into each strain of the Keio collection, mutation DELTAlepA confers a synthetic growth defect in the absence of RsgA, a conserved GTPase known to be involved in SSU biogenesis. Mutation DELTArsgA slows the growth of Escherichia coli substantially, increasing the doubling time by 18 min. The growth defect is rescued by plasmid pRSGA, which contains the rsgA gene and its native promoter region, confirming that loss of RsgA is responsible for the phenotype. Precursor 17S rRNA accumulates in pre-30S and 30S particles in the absence of LepA, phenotype overview
Names used: EF-4; EF4; elongation factor 4; LepA; translational GTPase